Protein: RPE65 (retinoid isomerohydrolase RPE65)
Species: Homo sapiens
Database: PhosphoSitePlus regulatory sites
Protein type: Cofactor and Vitamin Metabolism - retinol; EC 3.1.1.64
UniProt: Q16518

Modified sites with a known effect (1):
- C112 palmitoylation: TCAFPDPcKNIFSRF | domain RPE65 | function: intracellular localization; enzymatic activity, induced | note: membrane localization | PMID 19049981
